# DEPDC4
Organism: Homo sapiens
Identifier: Q8N2C3
Protein name: DEP domain-containing protein 4

Regulation collected from pathway and interaction resources:
1. FOXP3 (Forkhead box protein P3) regulates transcription of DEPDC4 [HTRIdb; PMID 20554955]

Intercellular roles and location: intracellular